# PRPF31
Organism: Homo sapiens

Complexes listed under this subunit:
SNU13 x2, PRPF31 x2 [PDB; PDB:3siu, PDB:3siv, PDB:2ozb]
U4/U6 x U5 tri-snRNP complex: PPIH, PRPF6, CD2BP2, PRPF31 [Compleat; PMID 10788320, 9570313, 11867543, 15840814]